Curated chemical-gene interactions, Comparative Toxicogenomics Database (part 1 of 3)
Organism: Rattus norvegicus

The compound results in increased expression of protein:
- Jun, Nfe2l2 (PMID 20237067)
- Sirt1, Sirt3 (PMID 22327056)
- Adipoq (PMID 22664981)
- Fxn (PMID 18809400)
- Nqo1 (PMID 12180195)

The compound results in increased activity of protein:
- Jun, Nfe2l2 (PMID 20237067)
- Casp3 (PMID 15909127)
- Cat (PMID 19368863)
- Nqo1 (PMID 12180195)
- Sod2 (PMID 22327056)

The compound results in increased expression of mRNA:
- Adipoq (PMID 22664981)
- Gstp1 (PMID 20237067)
- Nqo1 (PMID 12180195)
- Vegfa (PMID 26276312)

The compound results in decreased acetylation of protein:
- Foxo3, Ppargc1b (PMID 22327056)

The compound affects the activity of protein:
- Mapk1 (PMID 15909127)
- Slc12a2 (PMID 23880158)

The compound results in increased expression of protein modified form:
- Casp3 (PMID 30605698)

The compound results in decreased expression of mRNA:
- Lep (PMID 21351249)

The compound results in decreased expression of protein:
- Lep (PMID 21351249)

Interactions in context:
- the compound inhibits the reaction [Dietary Fats results in decreased expression of ACADL mRNA] (PMID 22464149)
- the compound inhibits the reaction [Sodium Chloride, Dietary results in increased expression of ACE] (PMID 26518973)
- [the compound co-treated with Pilocarpine] results in increased activity of ACHE protein (PMID 19669875)
- the compound inhibits the reaction [Diazinon results in decreased activity of ACHE protein] (PMID 32911022)
- the compound inhibits the reaction [Pilocarpine results in decreased expression of ACHE protein] (PMID 20730314)
- the compound inhibits the reaction [Dietary Fats results in decreased expression of ACOX1 mRNA] (PMID 22464149)
- the compound inhibits the reaction [Mitogens results in increased expression of ACTA2 protein] (PMID 29760339)
- the compound inhibits the reaction [Thioacetamide results in increased expression of ACTA2 mRNA] (PMID 21251946, 24704557)
- the compound inhibits the reaction [Thioacetamide results in increased expression of ACTA2 protein] (PMID 21251946)
- [the compound co-treated with Valproic Acid] results in decreased activity of ADA protein (PMID 32662911)
- the compound inhibits the reaction [Dietary Fats results in decreased expression of ADIPOQ mRNA] (PMID 22664981)
- the compound inhibits the reaction [Dietary Fats results in decreased expression of ADIPOQ protein] (PMID 22664981)
- the compound inhibits the reaction [Sodium Chloride, Dietary results in increased expression of AGTR1] (PMID 26518973)
- the compound inhibits the reaction [gallium arsenide results in decreased activity of ALAD protein] (PMID 21783994)
- the compound inhibits the reaction [Pilocarpine results in decreased expression of ALAD protein] (PMID 19798568, 20026167, 20584200)
- the compound inhibits the reaction [Thioacetamide results in increased expression of ALB protein] (PMID 24704557)
- the compound inhibits the reaction [Carbimazole results in decreased expression of AR mRNA] (PMID 38342389)
- the compound inhibits the reaction [cadmium acetate results in increased expression of ATF4 protein] (PMID 30605698)
- [Diethylnitrosamine co-treated with Thioacetamide co-treated with the compound] results in increased expression of BAX mRNA (PMID 23830814)
- the compound inhibits the reaction [amyloid beta-protein (25-35) results in increased expression of BAX mRNA] (PMID 34133789)
- the compound inhibits the reaction [amyloid beta-protein (25-35) results in increased expression of BAX protein] (PMID 34133789)
- the compound inhibits the reaction [cadmium acetate results in increased expression of BAX protein] (PMID 30605698)
- the compound inhibits the reaction [methylmercuric chloride results in increased expression of BAX mRNA] (PMID 32061141)
- the compound inhibits the reaction [methylmercuric chloride results in increased expression of BAX protein] (PMID 32061141)
- the compound inhibits the reaction [Diazinon results in decreased activity of BCHE protein] (PMID 32911022)
- the compound inhibits the reaction [amyloid beta-protein (25-35) results in decreased expression of BCL2 protein] (PMID 34133789)
- the compound inhibits the reaction [cadmium acetate results in decreased expression of BCL2 protein] (PMID 30605698)
- the compound inhibits the reaction [[Diethylnitrosamine co-treated with Thioacetamide] results in increased expression of BCL2 mRNA] (PMID 23830814)
- the compound inhibits the reaction [methylmercuric chloride results in decreased expression of BCL2 mRNA] (PMID 32061141)
- the compound inhibits the reaction [methylmercuric chloride results in decreased expression of BCL2 protein] (PMID 32061141)
- [Diethylnitrosamine co-treated with Thioacetamide co-treated with the compound] results in decreased expression of BCL2L1 mRNA (PMID 23830814)
- the compound affects the reaction [Propylthiouracil results in increased expression of CALB2 mRNA] (PMID 31068541)
- the compound inhibits the reaction [Cadmium results in decreased expression of CALM1 mRNA] (PMID 26165643)
- [Ryanodine co-treated with the compound] results in decreased activity of CASP3 protein (PMID 17079870)
- the compound inhibits the reaction [amyloid beta-protein (25-35) results in increased expression of CASP3 mRNA] (PMID 34133789)
- the compound inhibits the reaction [amyloid beta-protein (25-35) results in increased expression of CASP3 protein] (PMID 34133789)
- the compound inhibits the reaction [cadmium acetate results in increased expression of CASP3 protein modified form] (PMID 30605698)
- the compound inhibits the reaction [Carbimazole results in increased expression of CASP3 mRNA] (PMID 38342389)
- the compound inhibits the reaction [[colistinmethanesulfonic acid results in increased abundance of Colistin] which results in increased expression of CASP3 mRNA] (PMID 33111558)
- the compound inhibits the reaction [Doxorubicin results in increased activity of CASP3 protein] (PMID 17079870)
- the compound inhibits the reaction [methylmercuric chloride results in increased expression of CASP3 mRNA] (PMID 32061141)
- the compound inhibits the reaction [methylmercuric chloride results in increased expression of CASP3 protein] (PMID 32061141)
- the compound inhibits the reaction [Pilocarpine results in increased activity of CASP3 protein] (PMID 21062633)
- the compound inhibits the reaction [sodium arsenite results in increased expression of CASP3 mRNA] (PMID 29214690)
- the compound inhibits the reaction [Streptozocin results in increased expression of CASP3 protein] (PMID 19951573)
- [Diethylnitrosamine co-treated with Thioacetamide co-treated with the compound] results in decreased expression of CASP8 mRNA (PMID 23830814)
- [Diethylnitrosamine co-treated with Thioacetamide co-treated with the compound] results in increased expression of CASP9 mRNA (PMID 23830814)
- the compound inhibits the reaction [cadmium acetate results in increased expression of CASP9 protein modified form] (PMID 30605698)
- the compound inhibits the reaction [Streptozocin results in increased expression of CASP9 protein] (PMID 19951573)
- [acetovanillone results in increased susceptibility to the compound] inhibits the reaction [Mitogens results in decreased activity of CAT protein] (PMID 29760339)
- Succimer promotes the reaction [the compound inhibits the reaction [sodium arsenite results in decreased activity of CAT protein]] (PMID 15998567)
- the compound inhibits the reaction [Acetic Acid results in decreased activity of CAT protein] (PMID 26276312)
- the compound inhibits the reaction [aroclor 1260 results in decreased activity of CAT protein] (PMID 27581792)
- the compound inhibits the reaction [bisphenol A results in decreased activity of CAT protein] (PMID 22623521)
- the compound inhibits the reaction [Carbimazole results in decreased activity of CAT protein] (PMID 38342389)
- the compound inhibits the reaction [Cytarabine results in decreased expression of CAT protein] (PMID 33225757)
- the compound inhibits the reaction [High Fructose Corn Syrup results in decreased activity of CAT protein] (PMID 25825413)
- the compound inhibits the reaction [Ivermectin results in decreased activity of CAT protein] (PMID 28880400)
- the compound inhibits the reaction [Lipopolysaccharides results in decreased activity of CAT protein] (PMID 19699728)
- the compound inhibits the reaction [sodium arsenite results in decreased activity of CAT protein] (PMID 15998567, 29214690)
- the compound inhibits the reaction [Streptozocin results in decreased activity of CAT protein] (PMID 38602238)
- the compound inhibits the reaction [Valproic Acid results in decreased activity of CAT protein] (PMID 32662911)
- the compound promotes the reaction [acetovanillone inhibits the reaction [Mitogens results in decreased activity of CAT protein]] (PMID 29760339)
- the compound promotes the reaction [Succimer inhibits the reaction [sodium arsenite results in decreased activity of CAT protein]] (PMID 15998567)
- [Diethylnitrosamine co-treated with Thioacetamide co-treated with the compound] results in increased expression of CD8A mRNA (PMID 23830814)
- [the compound co-treated with Pilocarpine] results in increased activity of CHAT protein (PMID 19669875)
- the compound inhibits the reaction [High Fructose Corn Syrup results in increased activity of CKMB protein] (PMID 25825413)
- [Diethylnitrosamine co-treated with Thioacetamide co-treated with the compound] affects the expression of COL1A1 mRNA (PMID 23830814)
- the compound inhibits the reaction [Thioacetamide results in increased expression of COL1A1 mRNA] (PMID 21251946)
- the compound inhibits the reaction [Dietary Fats results in decreased expression of CPT1A mRNA] (PMID 22464149)
- the compound inhibits the reaction [methylmercuric chloride results in increased phosphorylation of CREB1 protein] (PMID 32061141)
- Cyclosporine inhibits the reaction [the compound inhibits the reaction [Acetic Acid results in increased expression of CRP protein]] (PMID 26276312)
- the compound inhibits the reaction [Acetic Acid results in increased expression of CRP protein] (PMID 26276312)
- the compound inhibits the reaction [naphthalene results in increased cleavage of CRYAA protein] (PMID 20597648)
- the compound inhibits the reaction [amyloid beta-protein (25-35) results in decreased expression of CTNNB1 protein] (PMID 34133789)
- the compound inhibits the reaction [amyloid beta-protein (25-35) results in increased phosphorylation of CTNNB1 protein] (PMID 34133789)
- the compound inhibits the reaction [Doxorubicin results in decreased activity of CTSD protein] (PMID 12841641)
- the compound inhibits the reaction [[colistinmethanesulfonic acid results in increased abundance of Colistin] which results in increased expression of CYBA mRNA] (PMID 33111558)
- the compound inhibits the reaction [Sodium Chloride, Dietary results in increased expression of CYBB] (PMID 26518973)
- the compound inhibits the reaction [Streptozocin affects the localization of CYCS protein] (PMID 19951573)
- [the compound co-treated with Propylthiouracil] results in increased expression of DAB1 mRNA (PMID 31068541)
- the compound inhibits the reaction [cadmium acetate results in increased expression of DDIT3 protein] (PMID 30605698)
- the compound inhibits the reaction [Dietary Fats results in increased expression of DGAT2 mRNA] (PMID 22464149)
- [5-methoxyindole-2-carboxylic acid results in decreased activity of DLD protein] inhibits the reaction [3-dinitrobenzene results in decreased abundance of the compound] (PMID 21551353)
- the compound inhibits the reaction [amyloid beta-protein (25-35) results in decreased expression of DLG4 protein] (PMID 34133789)
- the compound inhibits the reaction [amyloid beta-protein (25-35) results in decreased phosphorylation of DLG4 protein] (PMID 34133789)
- the compound inhibits the reaction [cadmium acetate results in increased expression of EIF2S1 protein modified form] (PMID 30605698)
- the compound inhibits the reaction [Diazinon results in decreased expression of FN1 protein] (PMID 32911022)
- [the compound co-treated with Propylthiouracil] results in decreased expression of FOS mRNA (PMID 31068541)
- [the compound results in increased expression of [SIRT1 protein co-treated with SIRT3 protein]] which results in decreased acetylation of FOXO3 protein (PMID 22327056)
- the compound inhibits the reaction [Cadmium Chloride results in decreased expression of FSHB protein] (PMID 20957662)
- the compound inhibits the reaction [amyloid beta-protein (25-35) results in decreased expression of FZD2 protein] (PMID 34133789)
- [the compound co-treated with Propylthiouracil] results in increased expression of GAD1 mRNA (PMID 31068541)
- the compound inhibits the reaction [methylmercuric chloride results in decreased expression of GCLC protein] (PMID 32061141)
- the compound inhibits the reaction [methylmercuric chloride results in increased expression of GCLC mRNA] (PMID 27298056, 32061141)
- the compound inhibits the reaction [methylmercuric chloride results in increased expression of GCLC protein] (PMID 27298056)
- the compound inhibits the reaction [methylmercuric chloride results in increased expression of GCLM mRNA] (PMID 32061141)
- the compound inhibits the reaction [methylmercuric chloride results in increased expression of GCLM protein] (PMID 32061141)
- the compound inhibits the reaction [Thioacetamide results in increased expression of GGT1 protein] (PMID 24704557)
- the compound inhibits the reaction [Cadmium affects the localization of GJA1 protein] (PMID 26165643)
- the compound inhibits the reaction [Cadmium results in decreased expression of GJA1 mRNA] (PMID 26165643)
- the compound inhibits the reaction [methylmercuric chloride results in increased activity of GLS protein] (PMID 32061141)
- the compound inhibits the reaction [Tetrachlorodibenzodioxin results in decreased expression of GNRHR mRNA] (PMID 28070105)
- the compound inhibits the reaction [Thioacetamide results in increased expression of GPT protein] (PMID 24704557)
- the compound inhibits the reaction [methylmercuric chloride results in decreased expression of GPX1 protein] (PMID 32061141)
- the compound inhibits the reaction [methylmercuric chloride results in increased expression of GPX1 mRNA] (PMID 32061141)
- [Diethylnitrosamine co-treated with Thioacetamide co-treated with the compound] results in increased expression of GPX2 mRNA (PMID 23830814)
- the compound inhibits the reaction [methylmercuric chloride results in decreased expression of GRIN1 mRNA] (PMID 32061141)
- the compound inhibits the reaction [methylmercuric chloride results in decreased expression of GRIN1 protein] (PMID 32061141)
- [the compound co-treated with Propylthiouracil] results in increased expression of GRIN2A mRNA (PMID 31068541)
- the compound inhibits the reaction [methylmercuric chloride results in decreased expression of GRIN2A mRNA] (PMID 32061141)
- the compound inhibits the reaction [methylmercuric chloride results in decreased expression of GRIN2A protein] (PMID 32061141)
- the compound inhibits the reaction [amyloid beta-protein (25-35) results in decreased phosphorylation of GSK3B protein] (PMID 34133789)
- the compound inhibits the reaction [amyloid beta-protein (25-35) results in increased expression of GSK3B protein] (PMID 34133789)
- the compound inhibits the reaction [aroclor 1260 results in decreased expression of GSR protein] (PMID 27581792)
- the compound inhibits the reaction [bisphenol A results in decreased activity of GSR protein] (PMID 22623521)
- the compound inhibits the reaction [Carbimazole results in decreased activity of GSR protein] (PMID 38342389)
- the compound inhibits the reaction [Lipopolysaccharides results in decreased activity of GSR protein] (PMID 19699728)
- the compound inhibits the reaction [methylmercuric chloride results in decreased activity of GSS protein] (PMID 32061141)
- [Diethylnitrosamine co-treated with Thioacetamide co-treated with the compound] results in increased expression of GSTM1 mRNA (PMID 23830814)
- the compound promotes the reaction [JUN protein binds to GSTP1 enhancer] (PMID 20237067)
- [the compound promotes the reaction [JUN protein binds to GSTP1 enhancer]] which results in increased expression of GSTP1 mRNA (PMID 20237067, 20237067)
- the compound promotes the reaction [NFE2L2 protein binds to GSTP1 enhancer] (PMID 20237067)
- [the compound promotes the reaction [NFE2L2 protein binds to GSTP1 enhancer]] which results in increased expression of GSTP1 mRNA (PMID 20237067, 20237067)
- the compound results in increased expression of and results in increased activity of GSTP1 protein (PMID 20237067)
- the compound inhibits the reaction [Lipopolysaccharides results in decreased activity of GUSB protein] (PMID 19699728)
- the compound inhibits the reaction [[colistinmethanesulfonic acid results in increased abundance of Colistin] which results in increased expression of HAVCR1 mRNA] (PMID 33111558)
- the compound inhibits the reaction [[colistinmethanesulfonic acid results in increased abundance of Colistin] which results in increased expression of HAVCR1 protein] (PMID 33111558)
- the compound inhibits the reaction [methylmercuric chloride results in increased expression of HMOX1 mRNA] (PMID 27298056, 32061141)
- the compound inhibits the reaction [methylmercuric chloride results in increased expression of HMOX1 protein] (PMID 27298056, 32061141)
- the compound inhibits the reaction [Ivermectin results in increased expression of HSPA1A mRNA] (PMID 28880400)
- the compound inhibits the reaction [cadmium acetate results in increased expression of HSPA5 protein] (PMID 30605698)
- the compound inhibits the reaction [Ivermectin results in increased expression of IGFBP3 mRNA] (PMID 28880400)
- the compound inhibits the reaction [Sodium Chloride, Dietary results in decreased expression of IL10] (PMID 26518973)
- the compound promotes the reaction [Carrageenan results in increased expression of IL10 mRNA] (PMID 19735303)
- [the compound co-treated with Propylthiouracil] results in increased expression of IL1A mRNA (PMID 31068541)
- [Diethylnitrosamine co-treated with Thioacetamide co-treated with the compound] results in increased expression of IL1B mRNA (PMID 23830814)
- the compound inhibits the reaction [Sodium Chloride, Dietary results in increased expression of IL1B] (PMID 26518973)
- the compound inhibits the reaction [Lipopolysaccharides results in increased secretion of IL2 protein] (PMID 21195065)
- [Diethylnitrosamine co-treated with Thioacetamide co-treated with the compound] results in increased expression of IL4 mRNA (PMID 23830814)
- acetovanillone promotes the reaction [the compound inhibits the reaction [Mitogens results in increased expression of IL6 protein]] (PMID 29760339)
- the compound inhibits the reaction [Carbon Tetrachloride results in increased expression of IL6 mRNA] (PMID 29233029)
- the compound inhibits the reaction [Mitogens results in increased expression of IL6 protein] (PMID 29760339)
- the compound inhibits the reaction [Sodium Chloride, Dietary results in increased expression of IL6] (PMID 26518973)
- the compound promotes the reaction [acetovanillone inhibits the reaction [Mitogens results in increased expression of IL6 protein]] (PMID 29760339)
- acetovanillone promotes the reaction [the compound inhibits the reaction [Mitogens results in increased secretion of INS1 protein]] (PMID 29760339)
- the compound inhibits the reaction [Dietary Fats results in increased expression of INS1 protein] (PMID 21461750)
- the compound inhibits the reaction [Mitogens results in increased secretion of INS1 protein] (PMID 29760339)
- the compound promotes the reaction [acetovanillone inhibits the reaction [Mitogens results in increased secretion of INS1 protein]] (PMID 29760339)
- the compound inhibits the reaction [aroclor 1260 results in decreased expression of LDHC protein] (PMID 27581792)
- the compound inhibits the reaction [Lipopolysaccharides results in decreased expression of LDHC protein] (PMID 21195065)
- the compound inhibits the reaction [Cadmium Chloride results in decreased expression of LHB protein] (PMID 20957662)
- the compound inhibits the reaction [Tetrachlorodibenzodioxin results in decreased expression of LHB mRNA] (PMID 28070105)
- the compound inhibits the reaction [methylmercuric chloride results in increased phosphorylation of MAPK1 protein] (PMID 32061141)
- the compound inhibits the reaction [Thioacetamide results in increased expression of MAPK1 protein] (PMID 21251946)
- [Diethylnitrosamine co-treated with Thioacetamide co-treated with the compound] results in increased expression of MAPK14 mRNA (PMID 23830814)
- [Diethylnitrosamine co-treated with Thioacetamide co-treated with the compound] results in increased expression of MAPK3 mRNA (PMID 23830814)
- the compound inhibits the reaction [methylmercuric chloride results in increased phosphorylation of MAPK3 protein] (PMID 32061141)
- the compound inhibits the reaction [Thioacetamide results in increased expression of MAPK3 protein] (PMID 21251946)
- [Diethylnitrosamine co-treated with Thioacetamide co-treated with the compound] results in increased expression of MAPK8 mRNA (PMID 23830814)
- the compound inhibits the reaction [amyloid beta-protein (25-35) results in increased phosphorylation of MAPT protein] (PMID 34133789)
- Cyclosporine inhibits the reaction [the compound promotes the reaction [Acetic Acid results in increased expression of MIR21 mRNA]] (PMID 26276312)
- the compound promotes the reaction [Acetic Acid results in increased expression of MIR21 mRNA] (PMID 26276312)
- [Cyclosporine co-treated with the compound] promotes the reaction [Acetic Acid results in increased expression of MIR210 mRNA] (PMID 26276312)
- the compound inhibits the reaction [Acetic Acid results in increased expression of MIR210 mRNA] (PMID 26276312)
- the compound inhibits the reaction [Cyclosporine inhibits the reaction [Acetic Acid results in increased expression of MIR210 mRNA]] (PMID 26276312)
- [Diethylnitrosamine co-treated with Thioacetamide co-treated with the compound] results in increased expression of MMP12 mRNA (PMID 23830814)
- the compound inhibits the reaction [Carbon Tetrachloride results in decreased expression of MMP13 mRNA] (PMID 29233029)
- [Diethylnitrosamine co-treated with Thioacetamide co-treated with the compound] affects the expression of MMP2 mRNA (PMID 23830814)
- the compound inhibits the reaction [Sodium Chloride, Dietary results in increased expression of NCF1] (PMID 26518973)
- the compound inhibits the reaction [Carbimazole results in decreased expression of NFE2L2 mRNA] (PMID 38342389)
- the compound inhibits the reaction [methylmercuric chloride results in increased expression of NFE2L2 mRNA] (PMID 27298056, 32061141)
- the compound inhibits the reaction [methylmercuric chloride results in increased expression of NFE2L2 protein] (PMID 27298056, 32061141)
- [the compound co-treated with Propylthiouracil] results in decreased expression of NFKB1 mRNA (PMID 31068541)
- the compound inhibits the reaction [amyloid beta-protein (25-35) results in decreased expression of NFKBIA protein] (PMID 34133789)
- the compound inhibits the reaction [Carbon Tetrachloride results in increased expression of NOS2 mRNA] (PMID 29233029)
- the compound inhibits the reaction [High Fructose Corn Syrup results in increased expression of NOS2 protein] (PMID 25825413)

Compound: Thioctic Acid (MeSH D008063)
